MNXR191999: NADH:flavorubredoxin oxidoreductase

Reaction: NADH (MNXM10) + 2 nitric oxide (MNXM1107902) + H(+) (MNXM1) = nitrous oxide (MNXM738430) + NAD(+) (MNXM8) + H2O (WATER)
Mass and charge balanced.
Compounds:
- NADH (MNXM10; chebi:57945), C21H27N7O14P2, charge -2, SMILES NC(=O)C1=CN([C@@H]2O[C@H](COP(=O)([O-])OP(=O)([O-])OC[C@H]3O[C@@H](N4C=NC5=C4N=CN=C5N)[C@H](O)[C@@H]3O)[C@@H](O)[C@H]2O)C=CC1
- nitric oxide (MNXM1107902; chebi:16480), NO, charge 0, SMILES [N]=O
- H(+) (MNXM1; mnx:PROTON), H, charge 1, SMILES [H+]
- nitrous oxide (MNXM738430; chebi:17045), N2O, charge 0, SMILES N#[N+][O-]
- NAD(+) (MNXM8; chebi:57540), C21H26N7O14P2, charge -1, SMILES NC(=O)C1=CC=C[N+]([C@@H]2O[C@H](COP(=O)([O-])OP(=O)([O-])OC[C@H]3O[C@@H](N4C=NC5=C4N=CN=C5N)[C@H](O)[C@@H]3O)[C@@H](O)[C@H]2O)=C1
- H2O (WATER; mnx:WATER), H2O, charge 0, SMILES [H]O[H]
EC numbers: 1.7.1.14 (nitric oxide reductase [NAD(P)(+), nitrous oxide-forming])

The same reaction in each source database:
- BiGG NHFRBO (NADH:flavorubredoxin oxidoreductase): H2O H2O + Nitrous oxide + Nicotinamide adenine dinucleotide = H+ + Nicotinamide adenine dinucleotide - reduced + 2 Nitric oxide
- KEGG R02492 (nitrous-oxide:NAD+ oxidoreductase): 2 Nitric oxide + NADH + H+ <=> Nitrous oxide + NAD+ + H2O
- MetaCyc RXN-14138: nitrous oxide + NAD+ + H2O <= 2 nitric oxide + NADH + H+
- Rhea 29607: nitrous oxide + NAD(+) + H2O = 2 nitric oxide + NADH + H(+)
- ModelSEED rxn01806 (nitrous-oxide:NAD+ oxidoreductase; NADH:flavorubredoxin oxidoreductase; NOR (ambiguous); R02492; cytochrome P450nor; fungal nitric oxide reductase; nitric oxide reductase [NAD(P), nitrous oxide-forming]; nitrous oxide:NAD(P) oxidoreductase): NADH + H+ + 2 NO = H2O + NAD + Nitrous oxide
